Text mining of the figure suggests these Homo sapiens genes: RET, HLA-DQA1, CD74, MAFF, HLA-DMA, ASB1, ZFP36, EGR2, JUN, CXCL13, MAST2, ENPEP, EGR1, ADD2
Text mining of the figure suggests these Mus musculus genes: Ret, Cd74, Maff, Asb1, Zfp36, Egr2, Jun, Cxcl13, Mast2, Enpep, Egr1, Add2

Caption: The 180 genes expressed ≥2-fold higher in the Ret knockout kidney compared to the wildtype kidney were processed by IPA into several networks, one of which demonstrated a JUN hub. Solid lines represent direct interaction; dashed lines represent indirect interactions. Blue lines indicate those interactions involving JUN.
Paper: GDNF-independent ureteric budding: role of PI3K-independent activation of AKT and FOSB/JUN/AP-1 signaling. James B. Tee, et al. Biol Open. 2013 Sep 15;2(9):952-959. PMC3773342, F5
Pathway figure: Genes expressed higher in mutant mice revealed networks of interacting genes
